Tyrosine-protein kinase Lck (gene LCK, UniProt P06239, HMDBP01356, locus 1p34.3); also called LSK, Leukocyte C-terminal Src kinase, Lymphocyte cell-specific protein-tyrosine kinase, Protein YT16, Proto-oncogene Lck, T cell-specific protein-tyrosine kinase, p56-LCK

Organism: Homo sapiens
Type: enzyme
EC: 2.7.10.2
Location: Cell membrane; Lipid-anchor; Cytoplasm; Cytoplasmic side
General function: Involved in protein kinase activity
Specific function: Tyrosine kinase that plays an essential role for the selection and maturation of developing T-cell in the thymus and in mature T-cell function. Is constitutively associated with the cytoplasmic portions of the CD4 and CD8 surface receptors and plays a key role in T-cell antigen receptor(TCR)-linked signal transduction pathways. Association of the TCR with a peptide antigen-bound MHC complex facilitates the interaction of CD4 and CD8 with MHC class II and class I molecules, respectively, and thereby recruits the associated LCK to the vicinity of the TCR/CD3 complex. LCK then phosphorylates tyrosines residues within the immunoreceptor tyrosines-based activation motifs (ITAMs) in the cytoplasmic tails of the TCRgamma chains and CD3 subunits, initiating the TCR/CD3 signaling pathway. In addition, contributes to signaling by other receptor molecules. Associates directly with the cytoplasmic tail of CD2, and upon engagement of the CD2 molecule, LCK undergoes hyperphosphorylation and activation. Also plays a role in the IL2 receptor-linked signaling pathway that controls T-cell proliferative response. Binding of IL2 to its receptor results in increased activity of LCK. Is expressed at all stages of thymocyte development and is required for the regulation of maturation events that are governed by both pre-TCR and mature alpha beta TCR
Domains: SH2 (PF00017), SH3_1 (PF00018), Pkinase_Tyr (PF07714)

Associated metabolites
Phosphate; Adenosine triphosphate; ADP; Dasatinib (PMID 17154512, 20072833, 11752352)

Gene Ontology
Function: protein tyrosine kinase activity; protein kinase activity; nucleoside binding; binding; catalytic activity; transferase activity; transferase activity, transferring phosphorus-containing groups; kinase activity; purine nucleoside binding; adenyl ribonucleotide binding; protein binding; atp binding; adenyl nucleotide binding
Process: protein amino acid phosphorylation; phosphate metabolic process; metabolic process; cellular metabolic process; phosphorus metabolic process; phosphorylation

References
PMID 15489334, PMID 15592455, PMID 16710414, PMID 19608861, PMID 19690332, PMID 18691976, PMID 19369195, PMID 18083107, PMID 11840567, PMID 17192257, PMID 8794306, PMID 14610046, PMID 12218089, PMID 3493153, PMID 3265417, PMID 2558056, PMID 8139546, PMID 7495859, PMID 12401726, PMID 2850479, PMID 2787474, PMID 11009097, PMID 2835736, PMID 3489486, PMID 1639064, PMID 7504174, PMID 7852312, PMID 8618896, PMID 10848956, PMID 14610044, PMID 12837766, PMID 7512222, PMID 7532720, PMID 8604142, PMID 8945479, PMID 9685372